MNXR115293: [hydroxymethylglutaryl-CoA reductase (NADPH)]-phosphatase

Reaction: a hydroxymethylglutaryl-CoA reductase (NADPH) phosphate + H2O = a hydroxymethylglutaryl-CoA reductase (NADPH) + phosphate
Not balanced or not checked.
Compounds:
- a hydroxymethylglutaryl-CoA reductase (NADPH) phosphate (MNXM18301; metacycM:H-M-glutaryl-CoA-reductase-phosphates)
- H2O (WATER; mnx:WATER), H2O, charge 0, SMILES [H]O[H]
- a hydroxymethylglutaryl-CoA reductase (NADPH) (MNXM18302; metacycM:H-M-glutaryl-CoA-reductases)
- phosphate (MNXM9; chebi:43474), HO4P, charge -2, SMILES [H]OP(=O)([O-])[O-]
EC numbers: 3.1.3.47 ([hydroxymethylglutaryl-CoA reductase (NADPH)]-phosphatase)

The same reaction in each source database:
- MetaCyc 3.1.3.47-RXN: a hydroxymethylglutaryl-CoA reductase (NADPH) phosphate + H2O => phosphate + a hydroxymethylglutaryl-CoA reductase (NADPH)
- ModelSEED rxn17851 ([hydroxymethylglutaryl-CoA reductase (NADPH)]-phosphatase; 3.1.3.47-RXN.c; [hydroxymethylglutaryl-CoA reductase (NADPH)]-phosphate phosphohydrolase; reductase phosphatase): H2O + H-M-glutaryl-CoA-reductase-phosphates = Phosphate + H-M-glutaryl-CoA-reductases
